MNXR204183: reaction in the MetaNetX namespace

Reaction: CO2 [side 1] + R406 [side 1] + phosphate [side 2] = Fostamatinib (USAN) [side 1] + O2 [side 1]
Not balanced or not checked. Transport between compartments.
Compounds:
- CO2 (MNXM13; chebi:16526), CO2, charge 0, SMILES O=C=O
- R406 (MNXM1583030; vmhM:r406), C28H29FN6O8S, charge 0, SMILES COC1=CC(NC2=NC=C(F)C(N=C3C=CC4=C(N=C(O)C(C)(C)O4)N3)=N2)=CC(OC)=C1OC.O=S(=O)(O)C1=CC=CC=C1
- phosphate (MNXM9; chebi:43474), HO4P, charge -2, SMILES [H]OP(=O)([O-])[O-]
- Fostamatinib (USAN) (MNXM53848; keggD:D09347), C23H26FN6O9P, charge 0, SMILES COC1=CC(NC2=NC=C(F)C(NC3=NC4=C(C=C3)OC(C)(C)C(=O)N4COP(=O)(O)O)=N2)=CC(OC)=C1OC
- O2 (MNXM735438; chebi:15379), O2, charge 0, SMILES O=O

The same reaction in each source database:
- VMH ALKP_R788e: R788 (Fostamatinib) [extracellular] + O2 [extracellular] => h [cytosol] + hydrogenphosphate [cytosol] + R406 [extracellular] + Carbon dioxide [extracellular]
- VMH ALKP_R788epp: O2 [periplasm] + R788 (Fostamatinib) [periplasm] => h [cytosol] + hydrogenphosphate [cytosol] + Carbon dioxide [periplasm] + R406 [periplasm]
